Caption: The multistep mechanism of Western diet-induced CVD. This diagram illustrates how a Western diet triggers cardiovascular disease through multiple pathways: a high-fat, high-sugar Western diet activates the insulin signaling pathway, which in turn induces fat accumulation, elevated cholesterol, high blood glucose, and immune system disorder. These abnormalities interact and collectively impact the heart, increasing the risk of cardiovascular disease
Paper: The role of Western diet and gut microbiota in the pathogenesis of cardiovascular diseases. Ziman He, et al. Front Microbiol. 2026 Feb 27;17(NA). PMC12983553, F1
Pathway figure: Multistep mechanism of Western diet-induced CVD
